EC 2.3.1.48: histone acetyltransferase (BRENDA) (part 5 of 26)

Substrates and products (continued):
- no acetylation of adrenocorticotropin or a H3 peptide; Saccharomyces cerevisiae [Song 2003]
- no activity with histones H3, H2A and H2B by recombinant MOF in HeLa nucleosomes; Homo sapiens [Cai 2009]
- p/CAF and p300 appear to be constitutive HATs that do not require helper proteins to exhibit full catalytic activity; Homo sapiens [Berndsen 2008]
- p300 performs autoacetylation, overview; Homo sapiens [Karukurichi 2010]
- protamine, bovine serum albumin, and ubiquitin are no substrates; Bos taurus [Wong 1991]
- protein participates in var gene activation; Plasmodium falciparum [Miao 2010]
- quantification of HBsu acetylation by parallel reaction monitoring-tandem mass spectrometry; Bacillus subtilis, Bacillus subtilis 168 [Carabetta 2019]
- recombinant hARD1/NAA10 exhibits KAT activity, which disappears soon in vitro due to enzyme oligomerization, which results in the loss of KAT activity. While oligomeric recombinant hARD1/NAA10 loses its ability for lysine acetylation, its monomeric form clearly exhibits lysine acetylation activity in vitro. Assay optimization, under optimal conditions, hARD1/NAA10 retains its KAT activity, overview; Homo sapiens [Vo 2020]
- removal of lysine residues does not substantially affect the ability of NuA4 histone actyltransferase complex to acetylate remaining sites, and insertion of an additional lysine into the substrate histone H4 tail leads to rapid quintuple-acetylation. Conversion of the native histone H2A tail to an H4-like sequence results in enhanced multi-site acetylation. NuA4's site selectivity is dictated by accessibility on the nucleosome surface, the relative proximity from the histone fold domain, and a preference for intervening glycine residues with a minimal (n + 2) spacing between lysines; Saccharomyces cerevisiae [Arnold 2011]
- substrate site specificity, overview; Homo sapiens [Deng 2016]
- substrate specificity and order of acetylation of histone H4 by Hat1, overview; Schizosaccharomyces pombe [Benson 2007]
- the nuclear cytoplasmic O-GlcNAcase and acetyltransferase, NCOAT, is a bifunctional enzyme with both glycoside hydrolase and alkyltransferase activity and contains a zinc finger-like motif responsible for substrate recognition, via making contacts with the histone tails within nucleosomes, essential for activity, overview; Mus musculus [Toleman 2006]
- 2 acetyl-CoA + histone H4 -> 2 CoA + diacetylhistone H4 (enzyme form B; product: mono- and diacetylated products); Zea mays, Zea mays Cuzco [Eberharter 1996]
- 2 acetyl-CoA + histone H4 -> 2 CoA + diacetylhistone H4 (product: mono-, di- and triacetylated products); Pisum sativum [Mingarro 1993]
- 3 acetyl-CoA + histone H4 -> 3 CoA + triacetylhistone H4 (enzyme form B; product: mono-, di- and triacetylated products); Pisum sativum [Mingarro 1993]
- 3-azidopropionyl-CoA + [histone peptide H3-20]-L-lysine -> CoA + [histone peptide H3-20]-N6-3-azidopropionyl-L-lysine; Homo sapiens [Han 2017]
- 3-azidopropionyl-CoA + [histone peptide H3-20]-L-lysine substrate of wild-type enzyme GCN5 and enzyme mutant T612G; products: CoA + [histone peptide H3-20]-N6-3-azidopropionyl-L-lysine; Homo sapiens [Han 2017]
- 3-azidopropionyl-CoA + [histone peptide H4-20]-L-lysine -> CoA + [histone peptide H4-20]-N6-3-azidopropionyl-L-lysine; Homo sapiens [Han 2017]
- 3-azidopropionyl-CoA + [histone peptide H4-20]-L-lysine substrate of wild-type enzyme GCN5 and enzyme mutant T612G; products: CoA + [histone peptide H4-20]-N6-3-azidopropionyl-L-lysine; Homo sapiens [Han 2017]
- 4-pentynoyl-CoA + [histone peptide H3-20]-L-lysine -> CoA + [histone peptide H3-20]-N6-4-pentynoyl-L-lysine; Homo sapiens [Han 2017]
- 4-pentynoyl-CoA + [histone peptide H3-20]-L-lysine substrate of wild-type enzyme GCN5 and enzyme mutant T612G; products: CoA + [histone peptide H3-20]-N6-4-pentynoyl-L-lysine; Homo sapiens [Han 2017]
- 4-pentynoyl-CoA + [histone peptide H4-20]-L-lysine -> CoA + [histone peptide H4-20]-N6-4-pentynoyl-L-lysine; Homo sapiens [Han 2017]
- 4-pentynoyl-CoA + [histone peptide H4-20]-L-lysine substrate of wild-type enzyme GCN5 and enzyme mutant T612G; products: CoA + [histone peptide H4-20]-N6-4-pentynoyl-L-lysine; Homo sapiens [Han 2017]
- 5-hexynoyl-CoA + [histone peptide H3-20]-L-lysine substrate of wild-type enzyme GCN5 and enzyme mutant T612G; products: CoA + [histone peptide H3-20]-N6-5-hexynoyl-L-lysine; Homo sapiens [Han 2017]
- 5-hexynoyl-CoA + [histone peptide H3-20]-L-lysine very low activity with 5-hexynoyl-CoA; products: CoA + [histone peptide H3-20]-N6-5-hexynoyl-L-lysine; Homo sapiens [Han 2017]
- 5-hexynoyl-CoA + [histone peptide H4-20]-L-lysine substrate of wild-type enzyme GCN5 and enzyme mutant T612G; products: CoA + [histone peptide H4-20]-N6-5-hexynoyl-L-lysine; Homo sapiens [Han 2017]
- 5-hexynoyl-CoA + [histone peptide H4-20]-L-lysine very low activity with 5-hexynoyl-CoA; products: CoA + [histone peptide H4-20]-N6-5-hexynoyl-L-lysine; Homo sapiens [Han 2017]
- 6-heptynoyl-CoA + [histone peptide H3-20]-L-lysine substrate of wild-type enzyme GCN5 and enzyme mutant T612G; products: CoA + [histone peptide H3-20]-N6-6-heptynoyl-L-lysine; Homo sapiens [Han 2017]
- 6-heptynoyl-CoA + [histone peptide H3-20]-L-lysine very low activity with 6-heptynoyl-CoA; products: CoA + [histone peptide H3-20]-N6-6-heptynoyl-L-lysine; Homo sapiens [Han 2017]
- 6-heptynoyl-CoA + [histone peptide H4-20]-L-lysine substrate of wild-type enzyme GCN5 and enzyme mutant T612G; products: CoA + [histone peptide H4-20]-N6-6-heptynoyl-L-lysine; Homo sapiens [Han 2017]
- 6-heptynoyl-CoA + [histone peptide H4-20]-L-lysine very low activity with 6-heptynoyl-CoA; products: CoA + [histone peptide H4-20]-N6-6-heptynoyl-L-lysine; Homo sapiens [Han 2017]
- acetyl-CoA + 1,4-butanediamine -> ? (enzyme form A and B, low activity); Rattus norvegicus [Libby 1980]
- acetyl-CoA + 1,4-butanediamine -> ? (i.e. putrescine); Rattus norvegicus [Libby 1980]
- acetyl-CoA + 1,5-pentanediamine -> ? (enzyme form A and B, low activity); Rattus norvegicus [Libby 1980]
- acetyl-CoA + 1,5-pentanediamine -> ? (i.e. cadaverine); Rattus norvegicus [Libby 1980]
- acetyl-CoA + 1,6-hexanediamine -> ? (enzyme form A shows low activity , B not); Rattus norvegicus [Libby 1980]
- acetyl-CoA + [alpha-tubulin]-L-lysine40 -> CoA + [alpha-tubulin]-N6-acetyl-L-lysine40 (KAT2A acetylates Lys40 of TUBA); Homo sapiens [Ouyang 2019]
- acetyl-CoA + [CDC6]-L-lysine14 -> CoA + [CDC6]-N6-acetyl-L-lysine14; Homo sapiens, Mus musculus [Lan 2020]
- acetyl-CoA + [Geminin]-L-lysine14 -> CoA + [Geminin]-N6-acetyl-L-lysine14; Homo sapiens, Mus musculus [Lan 2020]
- acetyl-CoA + [HBsu]-L-lysine -> CoA + [HBsu]-N6-acetyl-L-lysine (histone-like protein HBsu); Bacillus subtilis, Bacillus subtilis 168 [Carabetta 2019]
- acetyl-CoA + [histone H2A]-L-lysine5 => CoA + [histone H2A]-N6-acetyl-L-lysine5; Homo sapiens [Huang 2019]
- acetyl-CoA + [histone H3]-L-lysine13 => CoA + [histone H3]-N6-acetyl-L-lysine13; Homo sapiens [Huang 2019]
- acetyl-CoA + [histone H3]-L-lysine14 => CoA + [histone H3]-N6-acetyl-L-lysine14; Homo sapiens [Huang 2019]
- acetyl-CoA + [histone H3]-L-lysine18 => CoA + [histone H3]-N6-acetyl-L-lysine18; Homo sapiens [Huang 2019]
- acetyl-CoA + [histone H3]-L-lysine27 -> CoA + [histone H3]-N6-acetyl-L-lysine27; Homo sapiens [Liu 2019b]
- acetyl-CoA + [histone H3]-L-lysine27 => CoA + [histone H3]-N6-acetyl-L-lysine27; Homo sapiens [Huang 2019]
- acetyl-CoA + [histone H3]-L-lysine56 => CoA + [histone H3]-N6-acetyl-L-lysine56; Homo sapiens [Huang 2019]
- acetyl-CoA + [histone H3]-L-lysine79 => CoA + [histone H3]-N6-acetyl-L-lysine79; Homo sapiens [Huang 2019]
- acetyl-CoA + [histone H3]-L-lysine9 => CoA + [histone H3]-N6-acetyl-L-lysine9; Homo sapiens [Huang 2019]
- acetyl-CoA + [histone H4]-L-lysine12 => CoA + [histone H4]-N6-acetyl-L-lysine12; Homo sapiens [Huang 2019]
- acetyl-CoA + [histone H4]-L-lysine16 => CoA + [histone H4]-N6-acetyl-L-lysine16; Homo sapiens [Huang 2019]
- acetyl-CoA + [histone H4]-L-lysine5 => CoA + [histone H4]-N6-acetyl-L-lysine5; Homo sapiens [Huang 2019]
- acetyl-CoA + [histone H4]-L-lysine8 => CoA + [histone H4]-N6-acetyl-L-lysine8; Homo sapiens [Huang 2019]
- acetyl-CoA + [histone peptide H3-20]-L-lysine -> CoA + [histone peptide H3-20]-N6-acetyl-L-lysine; Homo sapiens [Han 2017]
- acetyl-CoA + [histone peptide H3-20]-L-lysine substrate of wild-type enzyme GCN5 and enzyme mutant T612G; products: CoA + [histone peptide H3-20]-N6-acetyl-L-lysine; Homo sapiens [Han 2017]
- acetyl-CoA + [histone peptide H4-20]-L-lysine -> CoA + [histone peptide H4-20]-N6-acetyl-L-lysine; Homo sapiens [Han 2017]
- acetyl-CoA + [histone peptide H4-20]-L-lysine substrate of wild-type enzyme GCN5 and enzyme mutant T612G; products: CoA + [histone peptide H4-20]-N6-acetyl-L-lysine; Homo sapiens [Han 2017]
- acetyl-CoA + [Hsp70]-L-lysine -> CoA + [Hsp70]-N6-acetyl-L-lysine (difference in the acetylation of Hsp70 with or without rhARD1 can be observed at low ratio of enzyme: substrate up to 1:25 but not at that of higher ratio over 1:25. The enzyme targets Lys77 of Hsp70, the hARD1/NAA10-mediated catalysis of Hsp70 is abolished with K77R mutation in Hsp70); Homo sapiens [Vo 2020]
- acetyl-CoA + [MCM2]-L-lysine14 -> CoA + [MCM2]-N6-acetyl-L-lysine14; Homo sapiens, Mus musculus [Lan 2020]
- acetyl-CoA + [ORC2]-L-lysine14 -> CoA + [ORC2]-N6-acetyl-L-lysine14; Homo sapiens, Mus musculus [Lan 2020]
- acetyl-CoA + [protein]-L-lysine -> CoA + [protein]-N6-acetyl-L-lysine; Homo sapiens, Pseudomonas aeruginosa, Pseudomonas aeruginosa ATCC 15692, Pseudomonas aeruginosa 1C, Pseudomonas aeruginosa PRS 101, Pseudomonas aeruginosa DSM 22644, Pseudomonas aeruginosa CIP 104116, Pseudomonas aeruginosa LMG 12228, Pseudomonas aeruginosa JCM 14847, Mus musculus, Mus musculus C57BL/6 [Han 2017, Shrimp 2016, Shin 2017, Wang 2017]
- acetyl-CoA + [protein]-L-lysine substrate of wild-type enzyme GCN5 and enzyme mutant T612G; products: CoA + [protein]-N6-acetyl-L-lysine; Homo sapiens [Han 2017]
- acetyl-CoA + AVDSVFDTILDALK -> CoA + AVDSVFDTILDALKac (histone-like protein HBsu peptide); Bacillus subtilis, Bacillus subtilis 168 [Carabetta 2019]
- acetyl-CoA + beta-site amyloid precursor protein-cleaving enzyme 1 -> CoA + acetylated beta-site amyloid precursor protein-cleaving enzyme 1 (50 mM Tris-HCl, pH 8.0, 30°C); Homo sapiens [Ko 2009]
- acetyl-CoA + biotinylated histone H3 (1-21) peptide -> CoA + acetylated biotinylated histone H3 (1-21) peptide; Homo sapiens [Liu 2019b]
- acetyl-CoA + c-Myc -> CoA + acetylated c-Myc (acetylation by Tip60); Mus musculus [Voss 2009]
- acetyl-CoA + H3 peptide -> ?; Toxoplasma gondii [Vonlaufen 2010]
- acetyl-CoA + histone -> CoA + acetylhistone; Pisum sativum, Bos taurus, Rattus norvegicus, Betapolyomavirus macacae, Drosophila melanogaster, Zea mays, Zea mays Cuzco, Tetrahymena sp., Saccharomyces cerevisiae, Tetrahymena thermophila, Homo sapiens, Tetrahymena thermophila GCN5, Homo sapiens GCN5 [Salvador 1985, Cullis 1982, Wiktorowicz 1981, Wong 1980, Wong 1985, Otto 1980, Wiktorowicz 1982, Wiegand 1981, Belikoff 1980, Bohm 1980, Eberharter 1996, Berger 1999, Takechi 1999, Clarke 1999, Ohba 1999, Lusser 1999, Tanner 2000a, Lau 2000, Trievel 2000, Langer 2001, Poux 2002, Langer 2002, Buczek-Thomas 2008]
- acetyl-CoA + histone -> CoA + acetylhistone (a group of enzymes with differing specificity towards histone acceptors, specificity of different enzyme forms); Bos taurus, Rattus norvegicus, Sus scrofa, Homo sapiens, Homo sapiens GCN5, Saccharomyces cerevisiae [Libby 1978, Yukioka 1984, Kelner 1984, Garcea 1980, Herrera 1997, Berger 1999, Champagne 1999]
- acetyl-CoA + histone -> CoA + acetylhistone (acetylates histones H2A, H3, and H4, but not histone 2B); Human Immunodeficiency Virus [Yamamoto 1997]
- acetyl-CoA + histone -> CoA + acetylhistone (acetylation of lysine 5, 8, 12, and 16 of free histone H4 with increasing preference); Pisum sativum [Mingarro 1993]
- acetyl-CoA + histone -> CoA + acetylhistone (calf thymus and HeLa cell histones); Homo sapiens [Champagne 1999]
- acetyl-CoA + histone -> CoA + acetylhistone (chicken erythrocyte histones, enzyme form A and B); Pisum sativum, Saccharomyces cerevisiae [Sendra 1986, Lopez-Rodas 1985]
- acetyl-CoA + histone -> CoA + acetylhistone (chymostatic peptides of histones); Sus scrofa [Kelner 1984]
- acetyl-CoA + histone -> CoA + acetylhistone (enzyme form B nearly exclusively acetylates histones H4 and H2a; product: formation of N6-acetyllysine as the only acetylation product); Bos taurus [Sures 1980]
- acetyl-CoA + histone -> CoA + acetylhistone (free histones); Rattus norvegicus [Fukushima 1980, Garcea 1980]
- acetyl-CoA + histone -> CoA + acetylhistone (free pea and chicken histones H4, enzyme form B); Pisum sativum [Mingarro 1993]
- acetyl-CoA + histone -> CoA + acetylhistone (histone H1 is a better substrate than H3 or H4); Artemia salina [Cano 1979]
- acetyl-CoA + histone -> CoA + acetylhistone (histone H1 poor substrate); Rattus norvegicus [Libby 1980]
- acetyl-CoA + histone -> CoA + acetylhistone (histone f1, enzyme form A); Rattus norvegicus [Gallwitz 1972]
- acetyl-CoA + histone -> CoA + acetylhistone (histone f2a1, enzyme form B1 and B2); Rattus norvegicus [Gallwitz 1972]
- acetyl-CoA + histone -> CoA + acetylhistone (nucleosome-histones, enzyme form A and B); Rattus norvegicus [Fukushima 1980]
- acetyl-CoA + histone -> CoA + acetylhistone (nucleosome-histones, enzyme form A, not enzyme form B); Rattus norvegicus [Garcea 1980]
- acetyl-CoA + histone -> CoA + acetylhistone (or chymotryptic peptides of histone); Bos taurus [Wong 1991]
- acetyl-CoA + histone -> CoA + acetylhistone (pea histones, enzyme form A and B); Pisum sativum [Sendra 1986]
- acetyl-CoA + histone -> CoA + acetylhistone (product: in the assay the CoA thiolate is detected by the thiol sensitive fluorescent dye 7-diethylamino-3-(4'-maleimidylphenyl)-4-methylcoumarin); Homo sapiens [Wapenaar 2015]
- acetyl-CoA + histone <=> CoA + acetylhistone; Saccharomyces cerevisiae, Drosophila melanogaster, Mus musculus, Homo sapiens, Arabidopsis thaliana, Homo sapiens GCN5 [Tanner 2000b, Hasan 2002]
- acetyl-CoA + histone <=> CoA + acetylhistone (a group of enzymes with differing specificity towards histone acceptors, specificity of different enzyme forms); Saccharomyces cerevisiae [Travis 1984]
- acetyl-CoA + histone => CoA + acetylhistone; Homo sapiens, Homo sapiens GCN5 [Trievel 2000]
- acetyl-CoA + histone a group of enzymes with differing specificity towards histone acceptors, specificity of different enzyme forms; products: CoA + acetylhistone; Physarum polycephalum, Sus scrofa, Artemia nauplii [Lopez-Rodas 1992, Attisano 1990, Estepa 1983]
- acetyl-CoA + histone H1 -> CoA + acetylhistone H1 (acetylation of histone H1 only in vitro); Homo sapiens, Homo sapiens GCN5 [Herrera 1997]
- acetyl-CoA + histone H1 -> CoA + acetylhistone H1 (histone H1 is a better substrate than H3 or H4); Artemia salina [Cano 1979]
- acetyl-CoA + histone H1 -> CoA + acetylhistone H1 (histone H1 poor substrate); Rattus norvegicus, Homo sapiens, Homo sapiens GCN5 [Libby 1980, Herrera 1997]
- acetyl-CoA + histone H2A -> CoA + acetylhistone H2A; Human Immunodeficiency Virus, Homo sapiens, Saccharomyces cerevisiae, Aspergillus nidulans, Mus musculus, Mus musculus C57BL/6 [Yamamoto 1997, Berger 1999, Takechi 1999, Clarke 1999, Trojer 2004, Dmitriev 2008, Perez-Campo 2009]
- acetyl-CoA + histone H2A -> CoA + acetylhistone H2A (MYST-related histone acetyltransferase complex Tip60); Homo sapiens [Carrozza 2003]
- acetyl-CoA + histone H2A -> CoA + acetylhistone H2A (NuA4-like protein acetylates histone H4 and H2A); Saccharomyces cerevisiae, Tetrahymena thermophila [Ohba 1999]
- acetyl-CoA + histone H2A -> CoA + acetylhistone H2A (enzyme form B nearly exclusively acetylates histones H4 and H2a); Bos taurus [Sures 1980]
- acetyl-CoA + histone H2A -> Nalpha-acetylated-histone H2A + CoA; Saccharomyces cerevisiae [Song 2003]
- acetyl-CoA + histone H2A histone H2A is a substrate for enzyme form A1; products: CoA + acetylhistone H2A; Physarum polycephalum [Lopez-Rodas 1992]
- acetyl-CoA + histone H2B -> CoA + acetylhistone H2B; Homo sapiens, Saccharomyces cerevisiae [Berger 1999]
- acetyl-CoA + histone H2B -> CoA + acetylhistone H2B (GNAT-related histone acetyltransferase complexes SAGA, ADA or H2B); Saccharomyces cerevisiae [Carrozza 2003]
- acetyl-CoA + histone H2B -> CoA + acetylhistone H2B (GNAT-related histone acetyltransferase complexes STAGA or TFTC); Homo sapiens [Carrozza 2003]
- acetyl-CoA + histone H2B -> CoA + acetylhistone H2B (histone H2B: preferred substrate of enzyme form A); Saccharomyces cerevisiae [Lopez-Rodas 1985]
- acetyl-CoA + histone H2B histone H2B: poor substrate for enzyme form A2; products: CoA + acetylhistone H2B; Physarum polycephalum [Lopez-Rodas 1992]
- acetyl-CoA + histone H3 -> CoA + acetylhistone H3; Human Immunodeficiency Virus, Homo sapiens, Saccharomyces cerevisiae, Aspergillus nidulans, Vitis vinifera, Toxoplasma gondii, Toxoplasma gondii ME49 [Yamamoto 1997, Berger 1999, Champagne 1999, Takechi 1999, Clarke 1999, Tanner 2000b, Trievel 2000, Trojer 2004, Buczek-Thomas 2008, Dmitriev 2008, Dekker 2009, Ghizzoni 2009, Miotto 2008, Decker 2008, Aquea 2010, Albaugh 2010, Mehta 2011, Kolonko 2010, Jeffers 2016a, Wang 2014]
- acetyl-CoA + histone H3 -> CoA + acetylhistone H3 (GNAT-related histone acetyltransferase complexes PCAF, STAGA or TFTC); Homo sapiens [Carrozza 2003]
- acetyl-CoA + histone H3 -> CoA + acetylhistone H3 (GNAT-related histone acetyltransferase complexes SAGA, ADA or HAT-A2, MYST-related histone acetyltransferase complex NuA3); Saccharomyces cerevisiae [Carrozza 2003]
- acetyl-CoA + histone H3 -> CoA + acetylhistone H3 (Gcn5 protein: specific for Lys14 of histone H3); Saccharomyces cerevisiae [Langer 2001]
- acetyl-CoA + histone H3 -> CoA + acetylhistone H3 (Lys14 of histone H3 and a peptide containing Lys14 thereof are the preferred substrates for Gnc5 and PCAF protein, as well as Gnc5 and PCAF catalytic domain); Homo sapiens [Tanner 2000a, Lau 2000]
- acetyl-CoA + histone H3 -> CoA + acetylhistone H3 (PCAF protein); Homo sapiens, Homo sapiens GCN5 [Trievel 2000]
- acetyl-CoA + histone H3 -> CoA + acetylhistone H3 (Rtt109 association with distinct histone chaperones directs substrate selection between N-terminal lysines, H3K9, H3K23, and those within the histone fold domain, H3K56. The sequence G-K-X-P within histone H3, which includes the primary Gcn5 substrate K14, makes several key contacts within the active site that are conserved with other GNAT members); Saccharomyces cerevisiae [Berndsen 2008]
- acetyl-CoA + histone H3 -> CoA + acetylhistone H3 (Rtt109 is specific for histone H3, acetylation at Lys9 and Lys56); Saccharomyces cerevisiae [Fillingham 2008]
- acetyl-CoA + histone H3 -> CoA + acetylhistone H3 (acetylation at Lys14 of histone H3); Arabidopsis thaliana [Kim 2009a]
- acetyl-CoA + histone H3 -> CoA + acetylhistone H3 (acetylation at Lys4 and Lys9); Human immunodeficiency virus 1 [Yang 2014]
- acetyl-CoA + histone H3 -> CoA + acetylhistone H3 (acetylation of Lys14 by tGCN5 in the consensus sequence QTARKSTGGK14APRKLASK. Phe125 and Phe164 interact with the substrate, but are not directly involved in the acetylation reaction, while residues Glu122, Val123 and Tyr160 are critical for catalysis); Tetrahymena thermophila [Voloshchuk 2009]
- acetyl-CoA + histone H3 -> CoA + acetylhistone H3 (acetylation of Lys9 and Lys14); Mus musculus [Wang 2010]

References:
[Gallwitz 1972] Gallwitz, D.; Sures, I. Histone acetylation. Purification and properties of three histone-specific acetyltransferases from rat thymus nuclei (1972), Biochim. Biophys. Acta, 263, 315-328.
[Libby 1978] Libby, P.R. Calf liver nuclear N-acetyltransferases. Purification and properties of two enzymes with both spermidine acetyltransferase and histone acetyltransferase activities (1978), J. Biol. Chem., 253, 233-237.
[Fukushima 1980] Fukushima, M.; Ota, K.; Fujimoto, D.; Horiuchi, K. Nucleosome-histone acetyltransferase from rat liver chromatin (1980), Biochem. Biophys. Res. Commun., 92, 1409-1414.
[Sendra 1986] Sendra, R.; Salvador, M.L.; Lopez-Rodas, G.; Tordera, V.; Franco, L. A plant histone acetyltransferase specific for H3 in nucleosomes (1986), Plant Sci., 46, 189-194.
[Salvador 1985] Salvador, M.L.; Sendra, R.; Lopez-Rodas, G.; Tordera, V.; Franco, L. On the ubiquitous presence of histone acetyltransferase B in eukaryotes (1985), FEBS Lett., 191, 55-58.
[Libby 1980] Libby, P.R. Rat liver nuclear N-acetyltransferases: separation of two enzymes with both histone and spermidine acetyltransferase activity (1980), Arch. Biochem. Biophys., 203, 384-389.
[Lopez-Rodas 1985] Lopez-Rodas, G.; Perez-Ortin, J.E.; Tordera, V.; Salvador, M.L.; Franco, L. Partial purification and properties of two histone acetyltransferases from the yeast, Saccharomyces cerevisiae (1985), Arch. Biochem. Biophys., 239, 184-190.
[Lopez-Rodas 1992] Lopez-Rodas, G.; Brosch, G.; Golderer, G.; Lindner, H.; Grobner, P.; Loidl, P. Enzymes involved in the dynamic equilibrium of core histone acetylation of Physarum polycephalum (1992), FEBS Lett., 296, 82-86.
[Attisano 1990] Attisano, L.; Lewis, P.N. Purification and characterization of two porcine liver nuclear histone acetyltransferases (1990), J. Biol. Chem., 265, 3949-3955.
[Travis 1984] Travis, G.H.; Colavito-Shepanski, M.; Grunstein, M. Extensive purification and characterization of chromatin-bound histone acetyltransferase from Saccharomyces cerevisiae (1984), J. Biol. Chem., 259, 14406-14412.
[Yukioka 1984] Yukioka, M.; Sasaki, S.; Qi, S.L.; Inoue, A. Two species of histone acetyltransferase in rat liver nuclei (1984), J. Biol. Chem., 259, 8372-8377.
[Kelner 1984] Kelner, D.N.; McCarty, K.S. Porcine liver nuclear histone acetyltransferase. Partial purification and basic properties (1984), J. Biol. Chem., 259, 3413-3419.
[Cullis 1982] Cullis, P.M.; Wolfenden, R.; Cousens, L.S.; Alberts, B.M. Inhibition of histone acetylation by N-[2-(S-coenzyme A)acetyl] spermidine amide, a multisubstrate analog (1982), J. Biol. Chem., 257, 12165-12169.
[Wiktorowicz 1981] Wiktorowicz, J.E.; Campos, K.L.; Bonner, J. Substrate and product inhibition initial rate kinetics of histone acetyltransferase (1981), Biochemistry, 20, 1464-1467.
[Wong 1980] Wong, L.J.C. Effect of sea urchin sperm chromatin on histone acetylation (1980), Biochem. Biophys. Res. Commun., 97, 1362-1369.
[Wong 1991] Wong, L.J.C.; Sharpe, D.J.; Wong, S.S. High-mobility group and other nonhistone substrates for nuclear histone N-acetyltransferase (1991), Biochem. Genet., 29, 461-475.
[Wong 1985] Wong, L.J.; Patton, W.F. Salt inhibition of nuclear histone acetyltransferase from calf thymus (1985), Int. J. Biochem., 17, 123-126.
[Otto 1980] Otto, B.; Bohm, J.; Knippers, R. A histone-specific acetyltransferase is associated with simian-virus-40 chromatin (1980), Eur. J. Biochem., 112, 363-366.
[Wiktorowicz 1982] Wiktorowicz, J.E.; Bonner, J. Studies on histone acetyltransferase. Partial purification and basic properties (1982), J. Biol. Chem., 257, 12893-12900.
[Wiegand 1981] Wiegand, R.C.; Brutlag, D.L. Histone acetylase from Drosophila melanogaster specific for H4 (1981), J. Biol. Chem., 256, 4578-4583.
[Garcea 1980] Garcea, R.L.; Alberts, B.M. Comparative studies of histone acetylation in nucleosomes, nuclei, and intact cells. Evidence for special factors which modify acetylase action (1980), J. Biol. Chem., 255, 11454-11463.
[Belikoff 1980] Belikoff, E.; Wong, L.J.; Alberts, B.M. Extensive purification of histone acetylase A, the major histone N-acetyl transferase activity detected in mammalian cell nuclei (1980), J. Biol. Chem., 255, 11448-11453.
[Sures 1980] Sures, I.; Gallwitz, D. Histone-specific acetyltransferases from calf thymus. Isolation, properties, and substrate specificity of three different enzymes (1980), Biochemistry, 19, 943-951.
[Estepa 1983] Estepa, I.; Pestana, A. Isolation and partial characterization of three histone-specific acetyltransferases from Artemia (1983), Eur. J. Biochem., 132, 249-254.
[Bohm 1980] Bohm, J.; Schlaeger, E.J.; Knippers, R. Acetylation of nucleosomal histones in vitro (1980), Eur. J. Biochem., 112, 353-362.
[Cano 1979] Cano, A.; Pestana, A. Purification and properties of a histone acetyltransferase from Artemia salina, highly efficient with H1 histone (1979), Eur. J. Biochem., 97, 65-72.
[Eberharter 1996] Eberharter, A.; Lechner, T.; Goralik-Schramel, M.; Loidl, P. Purification and characterization of the cytoplasmic histone acetyltransferase B of maize embryos (1996), FEBS Lett., 386, 75-81.
[Mingarro 1993] Mingarro, I.; Sendra, R.; Salvador, M.L.; Franco, L. Site specificity of pea histone acetyltransferase B in vitro (1993), J. Biol. Chem., 268, 13248-13252.
[Herrera 1997] Herrera, J.E.; Bergel, M.; Yang, X.J.; Nakatani, Y.; Bustin, M. The histone acetyltransferase activity of human GCN5 and PCAF is stabilized by coenzymes (1997), J. Biol. Chem., 272, 27253-27258.
[Yamamoto 1997] Yamamoto, T.; Horikoshi, M. Novel substrate specificity of the histone acetyltransferase activity of HIV-1-Tat interactive protein Tip60 (1997), J. Biol. Chem., 272, 30595-30598.
[Berger 1999] Berger, S.L. Gene activation by histone and factor acetyltransferases (1999), Curr. Opin. Cell Biol., 11, 336-341.
[Champagne 1999] Champagne, N.; Bertos, N.R.; Pelletier, N.; Wang, A.H.; Vezmar, M.; Yang, Y.; Heng, H.H.; Yang, X.J. Identification of a human histone acetyltransferase related to monocytic leukemia zinc finger protein (1999), J. Biol. Chem., 274, 28528-28536.
[Takechi 1999] Takechi, S.; Nakayama, T. Sas3 is a histone acetyltransferase and requires a zinc finger motif (1999), Biochem. Biophys. Res. Commun., 266, 405-410.
[Clarke 1999] Clarke, A.S.; Lowell, J.E.; Jacobson, S.J.; Pillus, L. Esa1p is an essential histone acetyltransferase required for cell cycle progression (1999), Mol. Cell. Biol., 19, 2515-2526.
[Ohba 1999] Ohba, R.; Steger, D.J.; Brownell, J.E.; Mizzen, C.A.; Cook, R.G.; Cote, J.; Workman, J.L.; Allis, C.D. A novel H2A/H4 nucleosomal histone acetyltransferase in Tetrahymena thermophila (1999), Mol. Cell. Biol., 19, 2061-2068.
[Lusser 1999] Lusser, A.; Eberharter, A.; Loidl, A.; Goralik-Schramel, M.; Horngacher, M.; Haas, H.; Loidl, P. Analysis of the histone acetyltransferase B complex of maize embryos (1999), Nucleic Acids Res., 27, 4427-4435.
[Tanner 2000a] Tanner, K.G.; Langer, M.R.; Denu, J.M. Kinetic mechanism of human histone acetyltransferase P/CAF (2000), Biochemistry, 39, 11961-11969.
[Lau 2000] Lau, O.D.; Courtney, A.D.; Vassilev, A.; Marzilli, L.A.; Cotter, R.J.; Nakatani, Y.; Cole, P.A. P300/CBP-associated factor histone acetyltransferase processing of a peptide substrate. Kinetic analysis of the catalytic mechanism (2000), J. Biol. Chem., 275, 21953-21959.
[Tanner 2000b] Tanner, K.G.; Langer, M.R.; Kim, Y.; Denu, J.M. Kinetic mechanism of the histone acetyltransferase GCN5 from yeast (2000), J. Biol. Chem., 275, 22048-22055.
[Trievel 2000] Trievel, R.C.; Li, F.Y.; Marmorstein, R. Application of a fluorescent histone acetyltransferase assay to probe the substrate specificity of the human p300/CBP-associated factor (2000), Anal. Biochem., 287, 319-328.
[Langer 2001] Langer, M.R.; Tanner, K.G.; Denu, J.M. Mutational analysis of conserved residues in the GCN5 family of histone acetyltransferases (2001), J. Biol. Chem., 276, 31321-31331.
[Poux 2002] Poux, A.N.; Cebrat, M.; Kim, C.M.; Cole, P.A.; Marmorstein, R. Structure of the GCN5 histone acetyltransferase bound to a bisubstrate inhibitor (2002), Proc. Natl. Acad. Sci. USA, 99, 14065-14070.
[Hasan 2002] Hasan, S.; Hottiger, M.O. Histone acetyl transferases: a role in DNA repair and DNA replication (2002), J. Mol. Med., 80, 463-474.
[Langer 2002] Langer, M.R.; Fry, C.J.; Peterson, C.L.; Denu, J.M. Modulating acetyl-CoA binding in the GCN5 family of histone acetyltransferases (2002), J. Biol. Chem., 277, 27337-27344.
[Trojer 2004] Trojer, P.; Dangl, M.; Bauer, I.; Graessle, S.; Loidl, P.; Brosch, G. Histone methyltransferases in Aspergillus nidulans: evidence for a novel enzyme with a unique substrate specificity (2004), Biochemistry, 43, 10834-10843.
[Song 2003] Song, O.k.; Wang, X.; Waterborg, J.H.; Sternglanz, R. An Nalpha-acetyltransferase responsible for acetylation of the N-terminal residues of histones H4 and H2A (2003), J. Biol. Chem., 278, 38109-38112.
[Carrozza 2003] Carrozza, M.J.; Utley, R.T.; Workman, J.L.; Cote, J. The diverse functions of histone acetyltransferase complexes (2003), Trends Genet., 19, 321-329.
[Toleman 2006] Toleman, C.A.; Paterson, A.J.; Kudlow, J.E. The histone acetyltransferase NCOAT contains a zinc finger-like motif involved in substrate recognition (2006), J. Biol. Chem., 281, 3918-3925.
[Benson 2007] Benson, L.J.; Phillips, J.A.; Gu, Y.; Parthun, M.R.; Hoffman, C.S.; Annunziato, A.T. Properties of the type B histone acetyltransferase Hat1: H4 tail interaction, site preference, and involvement in DNA repair (2007), J. Biol. Chem., 282, 836-842.
[Buczek-Thomas 2008] Buczek-Thomas, J.A.; Hsia, E.; Rich, C.B.; Foster, J.A.; Nugent, M.A. Inhibition of histone acetyltransferase by glycosaminoglycans (2008), J. Cell. Biochem., 105, 108-120.
[Dmitriev 2008] Dmitriev, R.I.; Shakhparonov, M.I.; Pestov, N.B. Structure and function of MYST1 histone acetyltransferase in the interactome of animal cells (2008), Biochemistry (Moscow), 73, 839-852.
[Voss 2009] Voss, A.K.; Thomas, T. MYST family histone acetyltransferases take center stage in stem cells and development (2009), Bioessays, 31, 1050-1061.
[Voloshchuk 2009] Voloshchuk, N.; Zhu, A.Y.; Snydacker, D.; Montclare, J.K. Positional effects of monofluorinated phenylalanines on histone acetyltransferase stability and activity (2009), Bioorg. Med. Chem. Lett., 19, 5449-5451.
[Dekker 2009] Dekker, F.J.; Ghizzoni, M.; van der Meer, N.; Wisastra, R.; Haisma, H.J. Inhibition of the PCAF histone acetyl transferase and cell proliferation by isothiazolones (2009), Bioorg. Med. Chem., 17, 460-466.
[Perez-Campo 2009] Perez-Campo, F.M.; Borrow, J.; Kouskoff, V.; Lacaud, G. The histone acetyl transferase activity of monocytic leukemia zinc finger is critical for the proliferation of hematopoietic precursors (2009), Blood, 113, 4866-4874.
[Kim 2009a] Kim, W.; Benhamed, M.; Servet, C.; Latrasse, D.; Zhang, W.; Delarue, M.; Zhou, D.X. Histone acetyltransferase GCN5 interferes with the miRNA pathway in Arabidopsis (2009), Cell Res., 19, 899-909.
[Berndsen 2008] Berndsen, C.E.; Denu, J.M. Catalysis and substrate selection by histone/protein lysine acetyltransferases (2008), Curr. Opin. Struct. Biol., 18, 682-689.
[Wang 2010] Wang, J.; Weaver, I.; Gauthier-Fisher, A.; Wang, H.; He, L.; Yeomans, J.; Wondisford, F.; Kaplan, D.; Miller, F. CBP histone acetyltransferase activity regulates embryonic neural differentiation in the normal and Rubinstein-Taybi syndrome brain (2010), Dev. Cell, 18, 114-125.
[Ghizzoni 2009] Ghizzoni, M.; Haisma, H.J.; Dekker, F.J. Reactivity of isothiazolones and isothiazolone-1-oxides in the inhibition of the PCAF histone acetyltransferase (2009), Eur. J. Med. Chem., 44, 4855-4861.
[Miotto 2008] Miotto, B.; Struhl, K. HBO1 histone acetylase is a coactivator of the replication licensing factor Cdt1 (2008), Genes Dev., 22, 2633-2638.
[Decker 2008] Decker, P.V.; Yu, D.Y.; Iizuka, M.; Qiu, Q.; Smith, M.M. Catalytic-site mutations in the MYST family histone acetyltransferase Esa1 (2008), Genetics, 178, 1209-1220.
[Karukurichi 2010] Karukurichi, K.R.; Wang, L.; Uzasci, L.; Manlandro, C.M.; Wang, Q.; Cole, P.A. Analysis of p300/CBP histone acetyltransferase regulation using circular permutation and semisynthesis (2010), J. Am. Chem. Soc., 132, 1222-1223.
[Ko 2009] Ko, M.H.; Puglielli, L. Two endoplasmic reticulum (ER)/ER intermediate compartment-based lysine acetyltransferases post-translationally regulate BACE1 levels (2009), J. Biol. Chem., 284, 2482-2492.
[Cai 2009] Cai, Y.; Jin, J.; Swanson, S.K.; Cole, M.D.; Choi, S.H.; Florens, L.; Washburn, M.P.; Conaway, J.W.; Conaway, R.C. Subunit composition and substrate specificity of a MOF-containing histone acetyltransferase distinct from the male-specific lethal (MSL) complex (2009), J. Biol. Chem., 285, 4268-4272.
[Fillingham 2008] Fillingham, J.; Recht, J.; Silva, A.C.; Suter, B.; Emili, A.; Stagljar, I.; Krogan, N.J.; Allis, C.D.; Keogh, M.C.; Greenblatt, J.F. Chaperone control of the activity and specificity of the histone H3 acetyltransferase Rtt109 (2008), Mol. Cell. Biol., 28, 4342-4353.
[Aquea 2010] Aquea, F.; Timmermann, T.; Arce-Johnson, P. Analysis of histone acetyltransferase and deacetylase families of Vitis vinifera (2010), Plant Physiol. Biochem., 48, 194-199.
[Albaugh 2010] Albaugh, B.N.; Kolonko, E.M.; Denu, J.M. Kinetic mechanism of the Rtt109-Vps75 histone acetyltransferase-chaperone complex (2010), Biochemistry, 49, 6375-6385.
[Arnold 2011] Arnold, K.M.; Lee, S.; Denu, J.M. Processing mechanism and substrate selectivity of the core NuA4 histone acetyltransferase complex (2011), Biochemistry, 50, 727-737.
[Vonlaufen 2010] Vonlaufen, N.; Naguleswaran, A.; Coppens, I.; Sullivan, W.J. MYST family lysine acetyltransferase facilitates ataxia telangiectasia mutated (ATM) kinase-mediated DNA damage response in Toxoplasma gondii (2010), J. Biol. Chem., 285, 11154-11161.
[Mehta 2011] Mehta, K.R.; Yang, C.Y.; Montclare, J.K. Modulating substrate specificity of histone acetyltransferase with unnatural amino acids (2011), Mol. Biosyst., 7, 3050-3055.
[Miao 2010] Miao, J.; Fan, Q.; Cui, L.; Li, X.; Wang, H.; Ning, G.; Reese, J.C.; Cui, L. The MYST family histone acetyltransferase regulates gene expression and cell cycle in malaria parasite Plasmodium falciparum (2010), Mol. Microbiol., 78, 883-902.
[Kolonko 2010] Kolonko, E.M.; Albaugh, B.N.; Lindner, S.E.; Chen, Y.; Satyshur, K.A.; Arnold, K.M.; Kaufman, P.D.; Keck, J.L.; Denu, J.M. Catalytic activation of histone acetyltransferase Rtt109 by a histone chaperone (2010), Proc. Natl. Acad. Sci. USA, 107, 20275-20280.
[Jeffers 2016a] Jeffers, V.; Gao, H.; Checkley, L.A.; Liu, Y.; Ferdig, M.T.; Sullivan, W.J. Garcinol inhibits GCN5-mediated lysine acetyltransferase activity and prevents replication of the parasite Toxoplasma gondii (2016), Antimicrob. Agents Chemother., 60, 2164-2170.
[Yang 2014] Yang, C.; Ngo, L.; Zheng, Y.G. Rational design of substrate-based multivalent inhibitors of the histone acetyltransferase Tip60 (2014), ChemMedChem, 9, 537-541.
[Wapenaar 2015] Wapenaar, H.; van der Wouden, P.E.; Groves, M.R.; Rotili, D.; Mai, A.; Dekker, F.J. Enzyme kinetics and inhibition of histone acetyltransferase KAT8 (2015), Eur. J. Med. Chem., 105, 289-296.
[Wang 2014] Wang, J.; Dixon, S.E.; Ting, L.M.; Liu, T.K.; Jeffers, V.; Croken, M.M.; Calloway, M.; Cannella, D.; Hakimi, M.A.; Kim, K.; Sullivan, W.J. Lysine acetyltransferase GCN5b interacts with AP2 factors and is required for Toxoplasma gondii proliferation (2014), PLoS Pathog., 10, e1003830.
[Han 2017] Han, Z.; Chou, C.W.; Yang, X.; Bartlett, M.G.; Zheng, Y.G. Profiling cellular substrates of lysine acetyltransferases GCN5 and p300 with orthogonal labeling and click chemistry (2017), ACS Chem. Biol., 12, 1547-1555 .
[Shrimp 2016] Shrimp, J.H.; Sorum, A.W.; Garlick, J.M.; Guasch, L.; Nicklaus, M.C.; Meier, J.L. Characterizing the covalent targets of a small molecule inhibitor of the lysine acetyltransferase P300 (2016), ACS Med. Chem. Lett., 7, 151-155 .
[Ouyang 2019] Ouyang, C.; Mu, J.; Lu, Q.; Li, J.; Zhu, H.; Wang, Q.; Zou, M.H.; Xie, Z. Autophagic degradation of KAT2A/GCN5 promotes directional migration of vascular smooth muscle cells by reducing TUBA/alpha-tubulin acetylation (2019), Autophagy, 2019, 1-18 .
[Shin 2017] Shin, S.; Choe, J. Crystal structure of Pseudomonas aeruginosa N-acetyltransferase PA4534 (2017), Biochem. Biophys. Res. Commun., 487, 236-240 .
[Wang 2017] Wang, Y.; Yun, C.; Gao, B.; Xu, Y.; Zhang, Y.; Wang, Y.; Kong, Q.; Zhao, F.; Wang, C.R.; Dent, S.Y.R.; Wang, J.; Xu, X.; Li, H.B.; Fang, D. The lysine acetyltransferase GCN5 is required for iNKT cell development through EGR2 acetylation (2017), Cell Rep., 20, 600-612 .
[Lan 2020] Lan, R.; Wang, Q. Deciphering structure, function and mechanism of lysine acetyltransferase HBO1 in protein acetylation, transcription regulation, DNA replication and its oncogenic properties in cancer (2020), Cell. Mol. Life Sci., 77, 637-649 .
[Huang 2019] Huang, M.; Huang, J.; Zheng, Y.; Sun, Q. Histone acetyltransferase inhibitors An overview in synthesis, structure-activity relationship and molecular mechanism (2019), Eur. J. Med. Chem., 178, 259-286 .
[Liu 2019b] Liu, R.; Zhang, Z.; Yang, H.; Zhou, K.; Geng, M.; Zhou, W.; Zhang, M.; Huang, X.; Li, Y. Design, synthesis, and biological evaluation of a new class of histone acetyltransferase p300 inhibitors (2019), Eur. J. Med. Chem., 180, 171-190 .
[Vo 2020] Vo, T.T.L.; Park, J.H.; Lee, E.J.; Nguyen, Y.T.K.; Han, B.W.; Nguyen, H.T.T.; Mun, K.C.; Ha, E.; Kwon, T.K.; Kim, K.W.; Jeong, C.H.; Seo, J.H. Characterization of lysine acetyltransferase activity of recombinant human ARD1/NAA10 (2020), Molecules, 25, 588 .
[Carabetta 2019] Carabetta, V.J.; Greco, T.M.; Cristea, I.M.; Dubnau, D. YfmK is an Nepsilon-lysine acetyltransferase that directly acetylates the histone-like protein HBsu in Bacillus subtilis (2019), Proc. Natl. Acad. Sci. USA, 116, 3752-3757 .
[Deng 2016] Deng, W.; Wang, C.; Zhang, Y.; Xu, Y.; Zhang, S.; Liu, Z.; Xue, Y. GPS-PAIL prediction of lysine acetyltransferase-specific modification sites from protein sequences (2016), Sci. Rep., 6, 39787 .